Regulator: Ile(5)-angiotensin II
Type: small molecule
Organism: Homo sapiens
Identifier: CHEBI:2719

Targets:
Ile(5)-angiotensin II (small molecule) up-regulates the activity of AGTR1 by chemical activation. PMID 31160049